Disease: Leber hereditary optic atrophy
KEGG disease H00068
Also called: Leber optic atrophy
Category: Nervous system disease

Leber hereditary optic neuropathy (LHON) is a maternally transmitted inherited genetic disease underlying mutation of mitochondrial DNA (mtDNA). It is primarily an ophthalmological disorder, presenting predominantly in young adult males and characterized by acute or subacute bilateral optic atrophy that results in the loss of central vision. In most of the patients with LHON, visual dysfunction is the only manifestation of the disease. The incidence of LHON in Western Europe is 1/30000-1/50000; at least 1 in 14000 males is affected.

Genes:
- ND1 (NADH dehydrogenase subunit 1)
- ND2 (NADH dehydrogenase subunit 2)
- ND4 (NADH dehydrogenase subunit 4)
- ND4L (NADH dehydrogenase subunit 4L)
- ND5 (NADH dehydrogenase subunit 5)
- ND6 (NADH dehydrogenase subunit 6)
- CYTB (cytochrome b)
- COX1 (cytochrome c oxidase subunit I)
- COX3 (cytochrome c oxidase subunit III)
- ATP6 (ATP synthase F0 subunit 6)

Pathways:
- Oxidative phosphorylation (hsa00190)
- Retrograde endocannabinoid signaling (hsa04723)

Parent group:
- Mitochondrial disease

Classification:
- Human diseases in ICD-11 classification > 08 Diseases of the nervous system > Diseases of neuromuscular junction or muscle > Primary disorders of muscles > 8C73  Mitochondrial myopathies
- Human diseases in ICD-11 classification > 09 Diseases of the visual system > Disorders of the visual pathways or centres > 9C40  Disorder of the optic nerve

Cross-references:
- ICD-11: 9C40.B 8C73.Y
- MeSH: D029242
- OMIM: 535000

References:
- Yu-Wai-Man P et al. Inherited mitochondrial optic neuropathies. J Med Genet 46:145-58 (2009) doi:10.1136/jmg.2007.054270
- Yen MY et al. Leber's hereditary optic neuropathy: a multifactorial disease. Prog Retin Eye Res 25:381-96 (2006) doi:10.1016/j.preteyeres.2006.05.002
- Finsterer J. Central nervous system manifestations of mitochondrial disorders. Acta Neurol Scand 114:217-38 (2006) doi:10.1111/j.1600-0404.2006.00671.x
- Johns DR and Colby KA. Treatment of Leber's hereditary optic neuropathy: theory to practice. Semin Ophthalmol 17:33-8 (2002) doi:10.1076/soph.17.1.33.10288
- Newman NJ. From genotype to phenotype in Leber hereditary optic neuropathy: still more questions than answers. J Neuroophthalmol 22:257-61 (2002) doi:10.1097/00041327-200212000-00001
- Mackey DA et al. Primary pathogenic mtDNA mutations in multigeneration pedigrees with Leber hereditary optic neuropathy. Am J Hum Genet 59:481-5 (1996) PMID:8755941
- Smith KH et al. Heteroplasmy in Leber's hereditary optic neuropathy. Arch Ophthalmol 111:1486-90 (1993) PMID:8240102
- Riordan-Eva P and Harding AE. Leber's hereditary optic neuropathy: the clinical relevance of different mitochondrial DNA mutations. J Med Genet 32:81-7 (1995) PMID:7760326
- Wallace DC et al. Mitochondrial DNA mutation associated with Leber's hereditary optic neuropathy. Science 242:1427-30 (1988) PMID:3201231
- Brown MD et al. Leber's hereditary optic neuropathy: a model for mitochondrial neurodegenerative diseases. FASEB J 6:2791-9 (1992) PMID:1634041
